A human disease entry

[Genes]
  (NPD) SMPD1 (sphingomyelin phosphodiesterase 1)
  (FRBRL) ASAH1 (N-acylsphingosine amidohydrolase 1)

[Pathways]
  Lysosome (hsa04142)
  Sphingolipid signaling pathway (hsa04071)
  Sphingolipid metabolism (hsa00600)

The disease described above: Defects in the degradation of sphingomyelin
KEGG disease H00424
Category: Inherited metabolic disorder, Lysosomal disease

Defects in the degradation of sphingomyelin are a group of autosomal recessive lysosomal storage diseases including Niemann-Pick disease (NPD), type A/B and Farber lipogranulomatosis. NPD is caused by deficient acid sphingomyelinase (ASM) activity, and Farber lipogranulomatosis is caused by acid ceramidase deficiency, resulting in accumulation of sphingomyelin, ceramide and cholesterol in many organs. ASM and acid ceramidase are key enzymes of the two steps degradation of sphingomyelin and play important roles in normal membrane turnover.

[Parent group]
  Sphingolipidosis
  Lysosomal storage disease

[Subgroups]
  Niemann-Pick disease (NPD), type A/B
  Farber lipogranulomatosis (FRBRL)

[Classification]
  Human diseases in ICD-11 classification > 05 Endocrine, nutritional or metabolic diseases > Metabolic disorders > Inborn errors of metabolism > 5C56  Lysosomal diseases

[Comment]
  NPD typeA is the infantile form characterized by a rapidly progressive neurodegenerative course that leads to early death. NPD typeB is the later-onset form in which patients exhibit little or no neurological symptoms, but may have severe and progressive visceral organ abnormalities, including hepatosplenomegaly and cardiovascular disease. The different clinical presentations of Types A and B NPD are likely due to small differences in the amount of residual, functional ASM activity.

[Cross-references]
  ICD-11: 5C56.0Y
  MeSH: D013106

[References]
  Smith EL and Schuchman EH. The unexpected role of acid sphingomyelinase in cell death and the pathophysiology of common diseases. FASEB J 22:3419-31 (2008) doi:10.1096/fj.08-108043
  Heese BA. Current strategies in the management of lysosomal storage diseases. Semin Pediatr Neurol 15:119-26 (2008) doi:10.1016/j.spen.2008.05.005
  Schuchman EH. The pathogenesis and treatment of acid sphingomyelinase-deficient Niemann-Pick disease. J Inherit Metab Dis 30:654-63 (2007) doi:10.1007/s10545-007-0632-9
  Ridgway ND. Interactions between metabolism and intracellular distribution of cholesterol and sphingomyelin. Biochim Biophys Acta 1484:129-41 (2000) doi:10.1016/S1388-1981(00)00006-8
  Schuchman EH. Acid sphingomyelinase, cell membranes and human disease: lessons from Niemann-Pick disease. FEBS Lett 584:1895-900 (2010) PMID:19944693 [NPC]
  Park JH and Schuchman EH. Acid ceramidase and human disease. Biochim Biophys Acta 1758:2133-8 (2006) PMID:17064658 [FRBRL]
  Bar J et al. Molecular analysis of acid ceramidase deficiency in patients with Farber disease. Hum Mutat 17:199-209 (2001) PMID:11241842 [FRBRL]
